protein lin-54
KEGG ortholog K21776
Symbol: LIN54

Pathways
Cellular senescence (map04218)

Genes in model organisms
Homo sapiens (human): LIN54
Mus musculus (house mouse): Lin54
Drosophila melanogaster (fruit fly): mip120
Caenorhabditis elegans (nematode): lin-54
Rattus norvegicus (rat): Lin54
Danio rerio (zebrafish): lin54

References
Litovchick L et al. Evolutionarily conserved multisubunit RBL2/p130 and E2F4 protein complex represses human cell cycle-dependent genes in quiescence. Mol Cell 26:539-51 (2007) doi:10.1016/j.molcel.2007.04.015
